3-Hydroxy-propanoyl-CoA = Propenoyl-CoA + H2O ( Propanoate metabolism )
Source: INOH, through Pathway Commons. Organism: Homo sapiens.
Pathway Commons derived these pairs by rule from the database's reactions. Any PMIDs belong to those reactions, and may not test the pair. Where INOH names a whole class, such as kinases, every member is listed, tested or not.

Relations between its molecules:
Each of acryloyl-CoA, 3-hydroxypropanoyl-CoA is consumed under control of ECHS1, EHHADH, HADHA.
acryloyl-CoA is used to produce 3-hydroxypropanoyl-CoA.
3-hydroxypropanoyl-CoA is used to produce acryloyl-CoA.
ECHS1 controls production of acryloyl-CoA [PMID 25125611]; 3-hydroxypropanoyl-CoA.
Each of EHHADH, HADHA controls production of 3-hydroxypropanoyl-CoA, acryloyl-CoA.

Genes (3): ECHS1, EHHADH, HADHA
Small molecules (2): 3-hydroxypropanoyl-CoA; acryloyl-CoA